Organism: Mus musculus

Ligands in cell-cell communication lists:
Calm1 (Calmodulin-1): listed by Cain 2020, CellTalkDB, OmniPath ligrecextra; PMID 23893133, 2487274, 1790714, 29972182

Receptor: Mip
Protein name: Lens fiber major intrinsic protein